RNPS1 (RNA binding protein S1, serine-rich domain)
Signalling relations curated in SPIKE. Organism: Homo sapiens.

- Member of: Spliceosomal E Complex (complex); pre-EJC complex (complex)
- Interacts with: MED19 (Y2H) [PMID 17145710]; U2AF1 (Y2H) [PMID 17145710]; RARS1 (Y2H) [PMID 17145710, 17353931]; FGD2 (Y2H) [PMID 17145710]; AP2B1 (Y2H) [PMID 17145710, 17353931]; BCLAF1 (Y2H) [PMID 17145710]; PRPF4 (Y2H) [PMID 17145710]; CDK11A (IP) [PMID 16713569]; PFDN1 (Y2H) [PMID 17145710]; RBM39 (Y2H) [PMID 17145710]; LUC7L2 (Y2H) [PMID 17145710, 17353931]; SNX9 (Y2H) [PMID 17145710]; PRP4K (IP) [PMID 17353931]; DST (Y2H) [PMID 17145710]; PRPF6 (Y2H) [PMID 17145710, 17353931]; NUDT21 (Y2H) [PMID 17145710, 17353931]; RBM25 (IP) [PMID 17353931]; GID8 (Y2H) [PMID 17145710, 17353931]; DVL2 (IP) [PMID 16189514, 16713569]; SRRM1 (IP) [PMID 16713569, 17353931]; U2AF2 (Y2H) [PMID 17145710, 17353931]; WDR33 (Y2H) [PMID 17145710, 17353931]; SART3 (IP) [PMID 16713569]; WDR26 (Y2H) [PMID 17145710]; CSNK2A1 (Y2H) [PMID 17145710, 17353931]
- Interacts with: SRSF11 (Y2H) [PMID 17145710]; NFKBIL1 (Y2H) [PMID 17145710]; PNN (IP) [PMID 16713569, 17353931]; UBQLN4 (IP) [PMID 16713569]; SRSF4 (Y2H) [PMID 17145710]; SRSF7 (IP) [PMID 17353931]; SFSWAP (Y2H) [PMID 17145710, 17353931]; SRSF6 (IP) [PMID 16189514, 16713569]; TRA2B (Y2H) [PMID 17145710, 17353931]; SRSF1 (Y2H) [PMID 17145710, 17353931]; SRSF2 (Y2H) [PMID 17145710, 17353931]; EFTUD2 (Y2H) [PMID 17145710, 17353931]; CDK11B (Y2H) [PMID 17145710, 17353931]; DDX24 (Y2H) [PMID 17145710]; SART1 (Y2H) [PMID 17145710]; SREK1 (Y2H) [PMID 17145710, 17353931]; TIAF1 (Y2H) [PMID 17145710]; RANBP10 (Y2H) [PMID 17145710]; CSNK2B (Y2H) [PMID 17145710, 17353931]; LUC7L (Y2H) [PMID 17145710, 17353931]; SRPK1 (Y2H) [PMID 17145710, 17353931]; SRPK2 (Y2H) [PMID 17145710, 17353931]; AKAP17A (Y2H) [PMID 17145710]; CACTIN (IP) [PMID 17353931]; SMN1 (Y2H) [PMID 17145710]
- Interacts with: SNRPB2 (Y2H) [PMID 17145710]; SNRPA (Y2H) [PMID 17145710, 17353931]; SNRNP70 (Y2H) [PMID 17145710, 17353931]; SNRPG (Y2H) [PMID 17145710]; DHX38 (Y2H) [PMID 17145710, 17353931]; PUF60 (IP) [PMID 17353931]; MKLN1 (Y2H) [PMID 17145710, 17353931]; DDX41 (Y2H) [PMID 17145710, 17353931]; PSME3 (Y2H) [PMID 17145710, 17353931]; GEMIN4 (Y2H) [PMID 17145710, 17353931]; KHK (Y2H) [PMID 17145710, 17353931]; CCNL2 (Y2H) [PMID 17145710]; LUC7L3 (IP) [PMID 17353931]; ARMC8 (Y2H) [PMID 17145710]; PPIG (Y2H) [PMID 17145710]; DDX23 (Y2H) [PMID 17145710, 17353931]; PRPF40A (Y2H) [PMID 17145710, 17353931]; GPATCH8 (Y2H) [PMID 17145710]; SRRT (IP) [PMID 17353931]; CSNK2A2 (Y2H) [PMID 17145710, 17353931]; ERH (Y2H) [PMID 17145710]; MAGOH (Y2H) [PMID 17145710]; PGAM5 (Y2H) [PMID 17145710]; SNRNP200 (Y2H) [PMID 17145710, 17353931]; AP2A1 (Y2H) [PMID 17145710]
- Interacts with: STRAP (Y2H) [PMID 17145710, 17353931]; ZFP91 (Y2H) [PMID 17145710]; PRPF8 (IP) [PMID 17353931]; THRAP3 (Y2H) [PMID 17145710, 17353931]; HTRA2 (Y2H) [PMID 17145710]; CPSF2 (Y2H) [PMID 17145710, 17353931]; SNIP1 (Y2H) [PMID 17145710]; NRDE2 (Y2H) [PMID 17145710, 17353931]; SF3B3 (Y2H) [PMID 17145710, 17353931]; SF3B1 (Y2H) [PMID 17145710, 17353931]; SRRM2 (Y2H) [PMID 17145710, 17353931]; PCBP3 (Y2H) [PMID 17145710]; MTREX (IP) [PMID 17353931]; YWHAG [PMID 15324660]; SF3B2 (Y2H) [PMID 17145710]; RANBP9 (Y2H) [PMID 17145710, 17353931]; USP7 (Y2H) [PMID 17145710, 17353931]; PRPF3 (Y2H) [PMID 17145710, 17353931]; CPSF6 (Y2H) [PMID 17145710, 17353931]; SF3A2 [PMID 17332742]; DDX20 (Y2H) [PMID 17145710, 17353931]; PIP4K2B (Y2H) [PMID 17145710]; GEMIN5 (Y2H) [PMID 17145710]; GEMIN2 (Y2H) [PMID 17145710, 17353931]